Pathway figure: Lcn2 role as a negative regulator in NFKB-STAT3 loop activation in macrophages
Paper: Lipocalin 2 is a Regulator Of Macrophage Polarization and NF-κB/STAT3 Pathway Activation. Hong Guo, et al. Mol Endocrinol. 2014 Oct;28(10):1616-1628. PMC4179633, F7
Possible Homo sapiens genes, matched automatically to the figure's text: TLR4, LCN2, STAT3

Caption: A model for Lcn2 role as a negative regulator in NFκB-STAT3 loop activation in macrophages. Upon LPS stimulation, NFκB is rapidly activated, leading to the secretion of a range of proand anti-inflammatory cytokines. Proinflammatory cytokines such as IL-6 and other molecules subsequently stimulate STAT3 phosphorylation which further activates NFκB, forming a feed-forward loop. During the inflammatory response, Lcn2 is also increasingly secreted and acts as a fine-tuning regulator of inflammation in an autocrin/paracrine fashion. Lcn2 breaks the NFκB-STAT3 loop to limit the magnitude of inflammatory response by inhibiting NFκB activation. In the absence of Lcn2, NFκB-STAT3 loop activation and inflammation persist stronger and longer.
